Apoptosis in Acetaminophen Hepatotoxicity
The Role of Apoptosis in Acetaminophen Hepatotoxicity. Hartmut Jaeschke, et al. Food Chem Toxicol. 2018 Aug;118:709-718. PMC6087673, F1

The extrinsic pathway requires activation of a death receptor, such as the Fas receptor, which triggers the formation of a death-inducing signaling complex with FADD and procaspase-8 or -10. Generation of the active caspase then results in cleavage of Bid to tBid, which translocates to mitochondria and initiates the mitochondrial outer membrane permeabilization facilitated by Bax and Bak, which triggers the release of cytochrome c. This enables formation of the apoptosome and subsequent activation of caspase-9 and caspase-3. Active caspase-3 cleaves ICAD to release CAD, which translocates to the nucleus and initiates nuclear DNA fragmentation. Caspase 3 can also promote procaspase-8 cleavage and further amplify the pro-apoptotic signaling loop through the mitochondria. The intrinsic pathway for apoptosis is activated by cellular stress signals, which activate Bax and its translocation to the mitochondria, which then follows signaling events similar to the extrinsic pathway downstream of the MPT.

Text mining of the figure suggests these Homo sapiens genes: FAS, FADD, BAX, BID, CAD
